# Galactan
KEGG compound C05796

Properties:
- Formula: (C12H20O11)n

Reactions:
- UDP-alpha-D-galactose + Galactan <=> Galactan + UDP (R00506, EC 2.4.1.-)
- Galactan + H2O <=> D-Galactose + Galactan (R01105, EC 3.2.1.23)

Pathways:
- Galactose metabolism (map00052)

Comment:
- Same as: G10534

Cross-references:
- PubChem: 8091
- ChEBI: 37165
